CD2AP
Organism: Homo sapiens

Complexes listed under this subunit:
CD2AP x12 [PDB; PDB:2j6k]
CBLB, CD2AP [PDB; PDB:2j6f]
ARAP1, CD2AP [PDB; PDB:4x1v]
CD2 x2, CD2AP x2 [PDB; PDB:2j7i, PDB:2j6o]
RIN3 x3, CD2AP x3 [PDB; PDB:3u23, PDB:4wci]
Cd2ap-Synpo complex: SYNPO, CD2AP [Compleat; PMID 16628251]
Nephrin-cadherin complex (Nphs1, Ctnnd1, ZO-1, Cd2ap): NPHS1, CTNND1, PRODH2, CD2AP [Compleat; PMID 15331416]
Nephrin-cadherin complex (Nphs1, Ctnnd1, Cdh3, Cd2ap): NPHS1, CTNND1, CDH3, PRODH2, CD2AP [Compleat; PMID 15331416]